Hspa12a mouse PMID:37580315
Organism: Mus musculus
Type: Gene Ontology causal activity model

Activities in causal order:
1. activity of Hspa12a [PMID 37580315]
   is causally upstream of or within step 2 (lactate metabolic process) [PMID 37580315]

2. lactate metabolic process
   occurs in: brain [PMID 37580315]

3. activity of Hspa12a [PMID 37580315]
   is causally upstream of or within step 4 (neurogenesis) [PMID 37580315]

4. neurogenesis
   occurs in: hippocampus [PMID 37580315]

5. activity of Hspa12a [PMID 37580315]
   is causally upstream of or within regulation of neuronal synaptic plasticity [PMID 37580315]

6. activity of Hspa12a [PMID 37580315]
   is causally upstream of or within response to stress [PMID 37580315]

7. activity of Hspa12a [PMID 37580315]
   is causally upstream of or within locomotory behavior [PMID 37580315]

8. activity of Hspa12a [PMID 37580315]
   is causally upstream of or within exploration behavior [PMID 37580315]

9. activity of Hspa12a [PMID 37580315]
   is causally upstream of or within step 10 (glycolytic process) [PMID 37580315]

10. glycolytic process
   occurs in: hippocampal neuron [PMID 37580315]

Gene products: Hspa12a